Pathway: XMP biosynthesis via de novo pathway
Organism: Staphylococcus haemolyticus (strain JCSC1435)

Class: Purine metabolism

Sub-pathway: XMP from IMP
Step 1 of 1: Inosine-5'-monophosphate dehydrogenase, gene guaB (SH2583), UniProt Q4L385, EC 1.1.1.205
  IMP + NAD(+) + H2O = XMP + NADH + H(+) [RHEA:11708]
  Cofactors: K(+)
  Regulation: Mycophenolic acid (MPA) is a non-competitive inhibitor that prevents formation of the closed enzyme conformation by binding to the same site as the amobile flap. In contrast, mizoribine monophosphate (MZP) is a competitive inhibitor that induces the closed conformation. MPA is a potent inhibitor of mammalian IMPDHs but a poor inhibitor of the bacterial enzymes. MZP is a more potent inhibitor of bacterial IMPDH.
  Function: Catalyzes the conversion of inosine 5'-phosphate (IMP) to xanthosine 5'-phosphate (XMP), the first committed and rate-limiting step in the de novo synthesis of guanine nucleotides, and therefore plays an important role in the regulation of cell growth.
  Evidence for the pathway: by sequence model
